Type: microRNA
Organism: Homo sapiens

Targets:
[this microRNA] represses the expression of WNT7B by post transcriptional regulation. PMID 25351956

Regulator: hsa-miR-410-5p
Identifier: URS00002233F4_9606